A drug group

The drug group described above: Tymazoline
KEGG drug group DG01034

Members:
D07373  Tymazoline (BAN)
D08658  Tymazoline hydrochloride

Comment:
ATC code: R01AA13
